MNXR177882: Aspartate--tRNA ligase

Reaction: diphosphate (MNXM11) + AMP (MNXM728294) + L-aspartyl-tRNAAsn (MNXM730171) = L-aspartate (MNXM1364497) + ATP (MNXM3) + tRNAAsn (MNXM90665)
Not balanced or not checked.
Compounds:
- diphosphate (MNXM11; chebi:33019), HO7P2, charge -3, SMILES [H]OP(=O)([O-])OP(=O)([O-])[O-]
- AMP (MNXM728294; chebi:456215), C10H12N5O7P, charge -2, SMILES NC1=NC=NC2=C1N=CN2[C@@H]1O[C@H](COP(=O)([O-])[O-])[C@@H](O)[C@H]1O
- L-aspartyl-tRNAAsn (MNXM730171; seedM:cpd27374), C32H39N12O24P3*, charge -3, SMILES [*]OP(=O)([O-])OC[C@H]1O[C@@H](N2C=CC(N)=NC2=O)[C@H](O)[C@@H]1OP(=O)([O-])OC[C@H]1O[C@@H](N2C=CC(N)=NC2=O)[C@H](O)[C@@H]1OP(=O)([O-])OC[C@H]1O[C@@H](N2C=NC3=C(N)N=CN=C32)[C@H](OC(=O)[C@@H]([NH3+])CC(=O)[O-])[C@@H]1O
- L-aspartate (MNXM1364497; chebi:29991), C4H6NO4, charge -1, SMILES [NH3+][C@@H](CC(=O)[O-])C(=O)[O-]
- ATP (MNXM3; chebi:30616), C10H12N5O13P3, charge -4, SMILES NC1=NC=NC2=C1N=CN2[C@@H]1O[C@H](COP(=O)([O-])OP(=O)([O-])OP(=O)([O-])[O-])[C@@H](O)[C@H]1O
- tRNAAsn (MNXM90665; metacycM:ASN-tRNAs), C28H34N11O21P3*, charge -3, SMILES [*]OP(=O)([O-])OC[C@H]1O[C@@H](N2C=CC(N)=NC2=O)[C@H](O)[C@@H]1OP(=O)([O-])OC[C@H]1O[C@@H](N2C=CC(N)=NC2=O)[C@H](O)[C@@H]1OP(=O)([O-])OC[C@H]1O[C@@H](N2C=NC3=C(N)N=CN=C32)[C@H](O)[C@@H]1O
EC numbers: 6.1.1.-

The same reaction in each source database:
- ModelSEED rxn26753 (Aspartate--tRNA ligase; Aspartate translase; Aspartate-tRNA synthetase; RXN490-3616.c): ATP + L-Aspartate + ASN-tRNAs = PPi + AMP + H+ + L-aspartyl-tRNAAsn
- ModelSEED rxn38672 (Aspartate--tRNA ligase; Aspartate translase; Aspartate-tRNA synthetase; RXN490-3616.d): ATP + L-Aspartate + ASN-tRNAs = PPi + AMP + H+ + L-aspartyl-tRNAAsn
